Candidate Homo sapiens genes, from OCR of the figure and alias matching: PCSK9, GSTP1, JUN, MAPK8, MAPK9, MAPK10, FOS, FOSB, JUNB, JUND

Caption: Representation of the experimental protocols.
Paper: Protein convertase subtilisin/Kexin type 9 inhibits hepatocellular carcinoma growth by interacting with GSTP1 and suppressing the JNK signaling pathway. Mingyan He, et al. Cancer Biol Med. 2022 Jan 15;19(1):90-103. PMC8763006, F8
Pathway figure: Protein convertase subtilisin/Kexin type 9 inhibits hepatocellular carcinoma growth by interacting with GSTP1 and suppressing the JNK signaling pathway
